Zymosterol biosynthesis in Yarrowia lipolytica (strain CLIB 122 / E 150) (Yeast) (Candida lipolytica)

Class: Steroid biosynthesis

Sub-pathway: zymosterol from lanosterol
Step 5 of 6: 3-keto-steroid reductase, gene ERG27 (YALI0B17644g), UniProt Q6CE88, EC 1.1.1.270
  a 3beta-hydroxysteroid + NADP(+) = a 3-oxosteroid + NADPH + H(+) [RHEA:34787]
  Function: Responsible for the reduction of the keto group on the C-3 of sterols.
